Curated chemical-gene interactions, Comparative Toxicogenomics Database
Organism: Homo sapiens

Effects on cell and tissue processes:
- the compound results in decreased cell population proliferation, in Pancreas, Cell Line, Tumor (PMID 23658603)
- the compound results in decreased cell population proliferation, in Prostate, Cell Line, Tumor (PMID 23658603)
- the compound results in decreased cell population proliferation, in HCT116 Cells (PMID 23658603)
- the compound results in decreased cell population proliferation, in Colon, Cell Line, Tumor (PMID 23658603)
- the compound results in increased negative regulation of mitotic cell cycle, in Prostate, Cell Line, Tumor (PMID 23658603)

Compound: 2-(3-cyano-6-methoxyquinolin-2-ylthio)-N-(2-methoxy-5-methylphenyl)acetamide (MeSH C584749)
